Upon intravitreal injection, METs are endocytosed by hRMECs, leading to cytoskeletal disorganization and mitochondrial dysfunction
Macrophage extracellular traps amplify retinal endothelial anoikis via the S1P–S1PR axis in diabetic retinopathy. Ying Song, et al. J Transl Med. 2026;24(NA). PMC12964604, F7

Upon intravitreal injection, METs are endocytosed by hRMECs, leading to cytoskeletal disorganization and mitochondrial dysfunction. Mechanistically, METs inhibit the FAK/AKT pathway while activating the S1P–S1PR2 signaling axis, thereby promoting oxidative stress and anoikis, a form of detachment-induced apoptosis. These cellular events culminate in increased vascular permeability, inflammation, and impaired angiogenesis, which are hallmarks of PDR

Automatic matches of the figure's words to Homo sapiens gene names (unchecked): S1PR2, SPHK1, SPHK2, TNF
